Reaction: 2-oxopropyl-coenzyme M (MNXM1358) + CO2 (MNXM13) + NADPH (MNXM738702) = coenzyme M (MNXM399) + NADP(+) (MNXM5) + acetoacetate (MNXM729595)
Mass and charge balanced.

The same reaction in each source database:
- KEGG: Coenzyme M + Acetoacetate + NADP+ <=> 2-Oxopropyl-CoM + CO2 + NADPH + H+
- MetaCyc: NADP+ + acetoacetate + coenzyme M <= 2-oxopropyl-CoM + NADPH + CO2
- Rhea: coenzyme M + acetoacetate + NADP(+) = 2-oxopropyl-coenzyme M + CO2 + NADPH
- ModelSEED: NADP + Acetoacetate + CoM = NADPH + CO2 + 2-Oxopropyl-CoM

Names: 2-mercaptoethanesulfonate,acetoacetate:NADP+ oxidoreductase (decarboxylating); 2-mercaptoethanesulfonate,acetoacetate:NADP+ oxidoreductase; 2-oxopropyl-CoM reductase (carboxylating); NADPH:2-(2-ketopropylthio)ethanesulfonate oxidoreductase/carboxylase; NADPH:2-ketopropyl-coenzyme M oxidoreductase/carboxylase; R05713
EC numbers: 1.8.1.5 (2-oxopropyl-CoM reductase (carboxylating))
Source identifiers: KEGG R05713, MetaCyc 1.8.1.5-RXN, Rhea 16977, ModelSEED rxn03979
MetaNetX MNXR109777
